Enzyme: phospho-N-acetylmuramoyl-pentapeptide-transferase
EC 2.7.8.13
Class: Transferases > Transferring phosphorus-containing groups > Transferases for other substituted phosphate groups
Systematic name: UDP-MurAc(oyl-L-Ala-gamma-D-Glu-L-Lys-D-Ala-D-Ala):undecaprenyl-phosphate phospho-N-acetylmuramoyl-pentapeptide-transferase
Also called: MraY transferase; UDP-MurNAc-L-Ala-D-gamma-Glu-L-Lys-D-Ala-D-Ala:C55-isoprenoid alcohol transferase; UDP-MurNAc-Ala-gammaDGlu-Lys-DAla-DAla:undecaprenylphosphate transferase; phospho-N-acetylmuramoyl pentapeptide translocase; phospho-MurNAc-pentapeptide transferase; phospho-NAc-muramoyl-pentapeptide translocase (UMP); phosphoacetylmuramoylpentapeptide translocase; phosphoacetylmuramoylpentapeptidetransferase

Reaction
- UDP-Mur2Ac(oyl-L-Ala-gamma-D-Glu-L-Lys-D-Ala-D-Ala) + undecaprenyl phosphate = UMP + Mur2Ac(oyl-L-Ala-gamma-D-Glu-L-Lys-D-Ala-D-Ala)-diphosphoundecaprenol

Reactions in KEGG
- UDP-N-acetylmuramoyl-L-alanyl-D-glutamyl-6-carboxy-L-lysyl-D-alanyl-D-alanine + di-trans,poly-cis-Undecaprenyl phosphate <=> UMP + Undecaprenyl-diphospho-N-acetylmuramoyl-L-alanyl-D-glutamyl-meso-2,6-diaminopimeloyl-D-alanyl-D-alanine (R05630)
- UDPMurNAc(oyl-L-Ala-D-gamma-Glu-L-Lys-D-Ala-D-Ala) + di-trans,poly-cis-Undecaprenyl phosphate <=> UMP + MurAc(oyl-L-Ala-D-gamma-Glu-L-Lys-D-Ala-D-Ala)-diphospho-undecaprenol (R05629)

Substrates
- UDP-Mur2Ac(oyl-L-Ala-gamma-D-Glu-L-Lys-D-Ala-D-Ala); undecaprenyl phosphate

Products
- UMP; Mur2Ac(oyl-L-Ala-gamma-D-Glu-L-Lys-D-Ala-D-Ala)-diphosphoundecaprenol

Pathways
- Peptidoglycan biosynthesis (map00550)
- Metabolic pathways (map01100)

Comment
- In Gram-negative and some Gram-positive organisms the L-lysine is replaced by meso-2,6-diaminoheptanedioate (meso-2,6-diaminopimelate, A2pm), which is combined with adjacent residues through its L-centre. The undecaprenol involved is ditrans,octacis-undecaprenol (for definitions, click here).

Orthologs
- phospho-N-acetylmuramoyl-pentapeptide-transferase (mraY, K01000): E. coli mraY

History
- EC 2.7.8.13 created 1972, modified 2002

References
- Heydanek MG Jr and Neuhaus FC. The initial stage in peptidoglycan synthesis. IV. Solubilization of phospho-N-acetylmuramyl-pentapeptide translocase. Biochemistry 8:1474-81 (1969) PMID:5805290
- Higashi Y et al. Structure of a lipid intermediate in cell wall peptidoglycan synthesis: a derivative of a C55 isoprenoid alcohol. Proc Natl Acad Sci U S A 57:1878-84 (1967) PMID:5231417
- Struve WG et al. On the initial stage in peptidoglycan synthesis. Phospho-N-acetylmuramyl-pentapeptide translocase (uridine monophosphate). Biochemistry 5:82-93 (1966) PMID:5938956
- van Heijenoort J. Recent advances in the formation of the bacterial peptidoglycan monomer unit. Nat Prod Rep 18:503-19 (2001) PMID:11699883
